SLC27A2 (Homo sapiens): relations recorded in HumanCyc
These relations were computed from reaction records, so a cited paper may support only one of the underlying steps.

SLC27A2 catalyses a step that follows the step catalysed by AANAT [PMID 8661026, 10198260, 10479480, 10722724, 10749848, 11591435 and 8 more]; ABHD5 [PMID 10198260, 21683154]; ACAT1 [PMID 8584017, 9784915, 10198260, 10479480, 17371050, 21683154]; ACAT2 [PMID 7911016, 8584017, 9380443, 9784915, 10198260, 10479480 and 15 more]; ACOT12 [PMID 238571, 2901103, 6109001, 10198260, 10479480, 10749848 and 25 more]; ACOT8 [PMID 1121274, 3746130, 6378901, 9153233, 9784915, 10092594 and 21 more]; ACOT9 [PMID 10198260, 21683154]; AGPAT1 [PMID 838734, 9212163, 9461603, 10198260, 10479480, 10749848 and 17 more]; AGPAT2 [PMID 9212163, 9461603, 10198260, 10479480, 10749848, 11591435 and 16 more]; AGPAT3 [PMID 9212163, 9461603, 10198260, 10479480, 10749848, 11980911 and 16 more]; AGPAT4 [PMID 9212163, 9461603, 10198260, 10479480, 10749848, 11591435 and 16 more]; AGPAT5 [PMID 9212163, 9461603, 10198260, 10479480, 10749848, 11591435 and 17 more]; AGPS [PMID 8186247, 9536089, 10198260, 10215861, 11237722]; ALAS1 [PMID 2095458, 10198260, 21683154]; ALAS2 [PMID 2095458, 10198260, 21683154]; ALDH3A2 [PMID 1591235, 8144536, 8528251, 9133646, 9662422, 9784915 and 10 more]; AWAT1 [PMID 10198260, 21683154]; AWAT2 [PMID 10198260, 10479480, 10749848, 11980911, 15220349, 15671038 and 5 more]; BAAT [PMID 2037576, 8034703, 9153233, 9784915, 10092594, 10198260 and 28 more]; CERS1 [PMID 9872981, 10198260, 10479480, 10749848, 11980911, 16100120 and 12 more]; CERS2 [PMID 10198260, 10479480, 10749848, 11980911, 16100120, 16793762 and 12 more]; CERS3 [PMID 10198260, 10479480, 10749848, 11980911, 16100120, 16793762 and 12 more]; CERS4 [PMID 10198260, 10479480, 10749848, 11980911, 12912983, 16100120 and 12 more]; CERS5 [PMID 10198260, 10479480, 10749848, 11980911, 16100120, 16793762 and 11 more]; CERS6 [PMID 10198260, 10479480, 10749848, 11980911, 15823095, 16100120 and 13 more].
SLC27A2 catalyses a step that follows the step catalysed by CES1 [PMID 9490062, 10198260]; CES2 [PMID 10198260]; CES4A [PMID 10198260]; CES5A [PMID 10198260]; CHAT [PMID 1339386, 10198260, 10479480, 10749848, 10861222, 11591435 and 7 more]; CLYBL [PMID 10198260, 21683154, 24334609]; COASY [PMID 10198260, 10479480, 10749848, 11591435, 11923312, 11980911 and 8 more]; CPT1A [PMID 44, 1988962, 3955080, 7551818, 7977144, 8214594 and 49 more]; CPT1B [PMID 44, 1988962, 3955080, 7551818, 7977144, 8214594 and 48 more]; CPT1C [PMID 44, 1988962, 3955080, 7551818, 7977144, 8214594 and 37 more]; CPT2 [PMID 44, 1528846, 1988962, 3955080, 7551818, 7977144 and 38 more]; CRAT [PMID 2351134, 3759988, 7654220, 7829107, 9784915, 10198260 and 11 more]; CROT [PMID 2005, 7829107, 9784915, 10198260, 10479480, 10486279 and 9 more]; DGAT1 [PMID 9756920, 10198260, 10479480, 10749848, 11481335, 11591435 and 10 more]; DGAT2 [PMID 9756920, 10198260, 10479480, 10749848, 11481335, 11591435 and 10 more]; DLAT [PMID 2198287, 10198260, 21683154]; ELOVL1 [PMID 9784915, 10198260, 10479480, 10749848, 10970790, 11980911 and 7 more]; ELOVL2 [PMID 10198260, 10479480, 10749848, 11980911, 12371743, 20937905 and 2 more]; ELOVL4 [PMID 10198260, 10479480, 10749848, 11138005, 11591435, 11980911 and 10 more]; FAAH [PMID 9122178, 9822713, 10198260]; FAAH2 [PMID 10198260, 17015445]; FAR1 [PMID 10198260, 10479480, 10749848, 11980911, 15220348, 21683154 and 1 more]; FAR2 [PMID 10198260, 10479480, 10749848, 11980911, 15220348, 21683154 and 1 more]; FASN [PMID 2669958, 7567999, 9759482, 9784915, 10198260, 10479480 and 20 more]; GCAT [PMID 10198260, 21683154].
SLC27A2 catalyses a step that follows the step catalysed by GLYAT [PMID 10198260, 21683154]; GLYATL1 [PMID 10198260, 21683154]; GLYATL2 [PMID 10198260, 21683154]; GNPAT [PMID 8186247, 9459311, 9536089, 9784915, 10198260, 10215861 and 16 more]; GNPNAT1 [PMID 10198260, 10479480, 10749848, 11591435, 11980911, 16357361 and 6 more]; GPAM [PMID 10198260, 10479480, 10749848, 11980911, 18238778, 18718904 and 3 more]; GPAT2 [PMID 10198260, 10479480, 10749848, 11980911, 18238778, 18718904 and 3 more]; GPAT3 [PMID 9212163, 9461603, 10198260, 10479480, 10749848, 11980911 and 11 more]; GPAT4 [PMID 9212163, 9461603, 10198260, 10479480, 10749848, 11591435 and 18 more]; HGSNAT [PMID 10198260, 21683154]; HIBCH [PMID 8824301, 10198260, 11591435, 13457352, 16357361, 16868315 and 3 more]; HMGCR [PMID 1967820, 2991281, 6833883, 9784915, 10198260, 10479480 and 12 more]; HMGCS1 [PMID 1358203, 7913309, 10198260, 10479480, 10749848, 11591435 and 7 more]; HMGCS2 [PMID 1358203, 7893153, 10198260, 11591435, 16357361, 16868315 and 3 more]; KAT2A [PMID 10198260, 21683154, 29211711]; LCLAT1 [PMID 9212163, 9461603, 10198260, 10479480, 10749848, 11980911 and 13 more]; LPCAT1 [PMID 9212163, 9461603, 10198260, 10479480, 10749848, 11980911 and 17 more]; LPCAT2 [PMID 10198260, 10479480, 10749848, 11980911, 16243729, 16704971 and 7 more]; LPCAT3 [PMID 10198260, 10479480, 10749848, 11980911, 16243729, 16704971 and 10 more]; LPCAT4 [PMID 9212163, 9461603, 10198260, 10479480, 10749848, 11980911 and 20 more]; LRAT [PMID 10198260, 21683154]; MBOAT1 [PMID 10198260, 10479480, 10749848, 11980911, 18195019, 18287005 and 6 more]; MBOAT2 [PMID 10198260, 10479480, 10749848, 11980911, 16243729, 16704971 and 10 more]; MBOAT7 [PMID 10198260, 10479480, 10749848, 11980911, 18094042, 18772128 and 2 more]; MOGAT1 [PMID 10198260, 10479480, 10749848, 11591435, 11980911, 12618427 and 9 more].
SLC27A2 catalyses a step that follows the step catalysed by MOGAT2 [PMID 10198260, 10479480, 10749848, 11591435, 11980911, 12618427 and 9 more]; MOGAT3 [PMID 10198260, 10479480, 10749848, 11980911, 12618427, 12824082 and 4 more]; NAA20 [PMID 10198260, 18570629, 21683154]; NAA25 [PMID 10198260, 18570629, 21683154]; NAAA [PMID 10198260, 10431820, 22040171]; NAGS [PMID 7126172, 10198260, 21683154]; NAT1 [PMID 9024171, 10198260, 10479480, 10749848, 11980911, 19842618 and 2 more]; NAT2 [PMID 9024171, 10198260, 10479480, 10749848, 11980911, 19842618 and 2 more]; NAT8 [PMID 10198260, 21683154]; NMT1 [PMID 3006923, 7797518, 8124721, 8151761, 9353336, 9506952 and 7 more]; NMT2 [PMID 1548743, 3006923, 9353336, 9506952, 10198260, 10479480 and 6 more]; SAT1 [PMID 1985966, 7873553, 8360194, 10198260, 10479480, 10749848 and 10 more]; SAT2 [PMID 10198260, 11591435, 12803540, 16357361, 16868315, 17495600 and 2 more]; SOAT1 [PMID 8049197, 8407899, 9020103, 9756920, 9784915, 9857049 and 16 more]; SOAT2 [PMID 8049197, 8407899, 9756920, 10198260, 10438503, 10479480 and 12 more]; SPTLC1 [PMID 9363775, 10198260, 10479480, 10722674, 10749848, 11591435 and 18 more]; SPTLC2 [PMID 9363775, 10198260, 10479480, 10722674, 10749848, 11591435 and 18 more]; SPTLC3 [PMID 9363775, 10198260, 10479480, 10722674, 10749848, 11980911 and 13 more]; SPTSSA [PMID 9363775, 10198260, 10479480, 10722674, 10749848, 11980911 and 13 more].
SLC27A2 catalyses a step that precedes the step catalysed by AK1 [PMID 10198260, 11591435, 16357361, 16868315, 17495600, 17901542 and 1 more]; AK2 [PMID 5484814, 6182143, 10198260, 10479480, 10749848, 11980911 and 2 more]; AK3 [PMID 10198260, 21683154]; AK4 [PMID 10198260, 21683154]; AK5 [PMID 9434148, 10198260, 10215863, 11591435, 16357361, 16868315 and 3 more]; AK7 [PMID 10198260, 11591435, 16357361, 16868315, 17495600, 17901542 and 1 more]; AK8 [PMID 10198260, 21683154]; AMACR [PMID 7649182, 10198260, 10479480, 11060344, 11060359, 11356164]; AMPD1 [PMID 1400401, 1429593, 2345176, 9857047, 10198260, 10479480 and 9 more]; AMPD2 [PMID 1400401, 1429593, 2345176, 7646062, 9857047, 10198260 and 11 more]; AMPD3 [PMID 1400401, 1429593, 2345176, 9857047, 10198260, 10479480 and 9 more]; AWAT1; AWAT2; CERS5 [PMID 10198260, 16100120]; CERS6 [PMID 10198260, 15823095, 25295788]; CPT1A [PMID 44, 3955080, 7551818, 7977144, 8214594, 8491807 and 33 more]; CPT1B [PMID 44, 3955080, 7551818, 7977144, 8214594, 8491807 and 34 more]; CPT1C [PMID 44, 3955080, 7551818, 7977144, 8214594, 8491807 and 33 more]; CPT2 [PMID 44, 1528846, 3955080, 7551818, 7977144, 8214594 and 34 more]; FAR1 [PMID 15220348]; FAR2 [PMID 10198260]; GNPAT [PMID 9536089]; NT5C1A [PMID 8967393, 10198260, 11133996, 21683154]; NT5C1B [PMID 10198260, 10479480, 10749848, 11690631, 11980911, 12750059 and 2 more]; NT5C2 [PMID 10198260, 11133996, 11591435, 16357361, 16868315, 17495600 and 2 more].
SLC27A2 catalyses a step that precedes the step catalysed by NT5C3A [PMID 10198260, 21683154]; NT5E [PMID 10198260, 21683154]; SOAT1 [PMID 9020103, 9857049, 10198260]; SOAT2 [PMID 9756920]; SPTLC1 [PMID 9363775, 10198260]; SPTLC2 [PMID 9363775, 10198260]; SPTLC3 [PMID 9363775, 10198260]; SPTSSA [PMID 9363775, 10198260].
SLC27A2 controls consumption of (25R)-3alpha,7alpha,12alpha-trihydroxy-5beta-cholestan-26-oate.
SLC27A2 controls production of (25R)-3alpha,7alpha,12alpha-trihydroxy-5beta-cholestan-26-oyl-CoA(4-).